Pathway figure: Toolbar, graphical elements supported in SPV and the mTOR pathway
Paper: SPV: a JavaScript Signaling Pathway Visualizer. Alberto Calderone, et al. Bioinformatics. 2018 Aug 1;34(15):2684-2686. PMC6061680, F1
Text mining of the figure suggests these Homo sapiens genes: INS, PTEN, TSC2, RPS6, RPTOR, PPARG, TAL1, RHEB
Text mining of the figure suggests these Mus musculus genes: ac, Pten, Tsc2, Rps6, Rptor, Pparg, Tal1, Rheb

Caption: Toolbar, graphical elements supported in SPV and the mTOR pathway. The top menu bar various filtering and visualization options. SVP comes with several elements already defined such as proteins, external non-human/viral proteins, chemicals, complexes and others (C). Interactions can be of several types with different line strokes and one transparency effect to distinguish activations from, for instance, indirect activations, transcriptional activation etc. (B). All these elements can be combined to represent a signaling pathway from cellular membrane, in yellow, to nucleus, lilac (D) as well as simple protein-protein interaction networks (B). Protein forming a group, for instance, a complex, are enveloped in a hull which turns red on mouse hover (D)
